MARCHF9 (membrane-associated ring finger (C3HC4) 9)
Signalling relations curated in SPIKE. Organism: Homo sapiens.

Interacts with: MARCHF9 (IP) [PMID 17174307]; MARCHF9 (IP) [PMID 17174307]; CTSD [PMID 17174307]